# DOK7
Type: protein
Organism: Homo sapiens
Identifier: Q18PE1
Protein name: Protein Dok-7

Curated causal relations that act on it:
- MUSK (Muscle, skeletal receptor tyrosine-protein kinase) up-regulates the activity of DOK7 by phosphorylation at Tyr395 (CLPGTVEyQVPTSLR), Tyr405 (PTSLRAHyDTPRSLC).
  Evidence (PMID 20603078; Mus musculus, C2C12 cell): Here, we demonstrate that Dok-7 also functions downstream from MuSK, and we identify the proteins that are recruited to the C-terminal domain of Dok-7. We show that Agrin stimulates phosphorylation of two tyrosine residues in the C-terminal domain of Dok-7, which leads to recruitment of two adapter proteins: Crk and Crk-L. Y396 and Y406 are the major tyrosine phosphorylation sites in Dok-7 expressed in C2 myotubes.